Pathway: chorismate biosynthesis
Organism: Neisseria gonorrhoeae (strain ATCC 700825 / FA 1090)

Class: Metabolic intermediate biosynthesis

Sub-pathway: chorismate from D-erythrose 4-phosphate and phosphoenolpyruvate
Step 2 of 7: 3-dehydroquinate synthase, gene aroB (NGO_0092), UniProt Q5FAD4, EC 4.2.3.4
  7-phospho-2-dehydro-3-deoxy-D-arabino-heptonate = 3-dehydroquinate + phosphate [RHEA:21968]
  Cofactors: Co(2+), Zn(2+), NAD(+)
  Location: Cytoplasm
  Evidence for the pathway: by sequence model
Step 3 of 7: 3-dehydroquinate dehydratase, gene aroD (NGO_0740), UniProt Q5F8N0, EC 4.2.1.10
  3-dehydroquinate = 3-dehydroshikimate + H2O [RHEA:21096]
  Function: Involved in the third step of the chorismate pathway, which leads to the biosynthesis of aromatic amino acids. Catalyzes the cis-dehydration of 3-dehydroquinate (DHQ) and introduces the first double bond of the aromatic ring to yield 3-dehydroshikimate.
  Evidence for the pathway: by sequence model
Step 4 of 7: Shikimate dehydrogenase (NADP(+)), gene aroE (NGO_1602), UniProt Q5F6F7, EC 1.1.1.25
  shikimate + NADP(+) = 3-dehydroshikimate + NADPH + H(+) [RHEA:17737]
  Evidence for the pathway: by sequence model
Step 5 of 7: Shikimate kinase, gene aroK (NGO_0093), UniProt Q5FAD3, EC 2.7.1.71
  shikimate + ATP = 3-phosphoshikimate + ADP + H(+) [RHEA:13121]
  Cofactors: Mg(2+)
  Location: Cytoplasm
  Evidence for the pathway: by sequence model
Step 6 of 7: 3-phosphoshikimate 1-carboxyvinyltransferase, gene aroA (NGO_0900), UniProt Q5F889, EC 2.5.1.19
  3-phosphoshikimate + phosphoenolpyruvate => 5-O-(1-carboxyvinyl)-3-phosphoshikimate + phosphate [RHEA:21256]
  Location: Cytoplasm
  Evidence for the pathway: by sequence model
Step 7 of 7: Chorismate synthase, gene aroC (NGO_1331), UniProt Q5F756, EC 4.2.3.5
  5-O-(1-carboxyvinyl)-3-phosphoshikimate = chorismate + phosphate [RHEA:21020]
  Cofactors: FMNH2
  Evidence for the pathway: by sequence model
